Mageb18 (MGI:MGI:3045344)
GO-CAM causal activity model. Organism: Mus musculus.

Annotated activities:
- Mageb18 has no recorded molecular function [GO_REF:0000015]
Other statements:
- Mageb18 (located in cytoplasm) [PMID 22332604]